Identification of candidate molecular network for miRNAs most highly changed in response to DEP
Disruption of MicroRNA Expression in Human Airway Cells by Diesel Exhaust Particles Is Linked to Tumorigenesis-Associated Pathways. Melanie J. Jardim, et al. Environ Health Perspect. 2009 Nov;117(11):1745-1751. PMC2801177, Figure 4

Identification of candidate molecular network for miRNAs most highly changed in response to DEP. We analyzed putative targets from miRNAs in for significant pathway enrichment of molecular interactions and identified a significant interactome containing putative DEP-modulated gene products involved in tumorigenesis (highlighted in blue). Red represents putative DEP-induced transcripts, and green represents putative DEP-repressed transcripts; pathway enrichment is highlighted in blue; p < 10−47.

Text mining of the figure suggests these Homo sapiens genes: ESRRG, PTEN, BMP2, EPS8, NR3C2, HSPA5, CFTR, PITX2, NCOA1, ACVR2B, ZBTB44, BMPR2, GATA3, SNAP25, TRPC1, DNAJA2, NR5A2, CEBPB, SHROOM3, CUL4A, PLK2, TNPO1
